Linuron
Pimephales promelas, Comparative Toxicogenomics Database, MeSH D008044

Linuron binds to protein:
- AR (PMID 15597887)

Interactions in context:
- [Diethylhexyl Phthalate co-treated with Linuron] results in increased expression of CYP3A4 mRNA (PMID 22277248)
- Linuron promotes the reaction [Diethylhexyl Phthalate results in increased expression of FSHB mRNA] (PMID 22277248)
- [Diethylhexyl Phthalate co-treated with Linuron] results in increased expression of NR1I2 mRNA (PMID 22277248)
- [Diethylhexyl Phthalate co-treated with Linuron] results in increased expression of SULT2A1 mRNA (PMID 22277248)
